Possible Homo sapiens genes, matched automatically to the figure's text: TNF, NOD2, NLRP3, MAVS, IRF3, NEK7, GSDMD

Caption: NLRP3 signaling pathway and its implications in neuroinflammation. The activation mechanism of the NLRP3 inflammasome in response to diverse pathological stimuli, leading to neuroinflammation and cell death. NLRP3 activation is initiated by multiple upstream signals, including mitochondrial dysfunction, ion flux dysregulation, and lysosomal destabilization, which collectively promote the assembly of the inflammasome complex with ASC and caspase-1. Subsequent activation of caspase-1 facilitates the maturation and secretion of pro-inflammatory cytokines IL-1β and IL-18, thereby amplifying the inflammatory cascade. In parallel, caspase-1-mediated cleavage of GSDMD triggers pyroptosis, further exacerbating neuronal injury (the figure is generated via BioRender)
Paper: Immunological Mechanisms and Therapeutic Strategies in Cerebral Ischemia–Reperfusion Injury: From Inflammatory Response to Neurorepair. Zhendong Li, et al. Int J Mol Sci. 2025 Sep;26(17). PMC12427725, F3
Pathway figure: NLRP3 signaling pathway and its implications in neuroinflammation
